Organism: Staphylococcus aureus (strain USA300)

Sub-pathway: chorismate from D-erythrose 4-phosphate and phosphoenolpyruvate
Step 2 of 7: 3-dehydroquinate synthase, gene aroB (SAUSA300_1356), UniProt Q2FGX5, EC 4.2.3.4
  7-phospho-2-dehydro-3-deoxy-D-arabino-heptonate = 3-dehydroquinate + phosphate [RHEA:21968]
  Cofactors: Co(2+), Zn(2+), NAD(+)
  Location: Cytoplasm
  Function: Catalyzes the conversion of 3-deoxy-D-arabino-heptulosonate 7-phosphate (DAHP) to dehydroquinate (DHQ).
  Evidence for the pathway: by sequence model
Step 3 of 7: 3-dehydroquinate dehydratase, gene aroD (SAUSA300_0787), UniProt Q2FIJ1, EC 4.2.1.10
  3-dehydroquinate = 3-dehydroshikimate + H2O [RHEA:21096]
  Evidence for the pathway: by sequence model
Step 4 of 7: Shikimate dehydrogenase (NADP(+)), gene aroE (SAUSA300_1555), UniProt Q2FGC8, EC 1.1.1.25
  shikimate + NADP(+) = 3-dehydroshikimate + NADPH + H(+) [RHEA:17737]
  Evidence for the pathway: by sequence model
Step 6 of 7: 3-phosphoshikimate 1-carboxyvinyltransferase, gene aroA (SAUSA300_1355), UniProt Q2FGX6, EC 2.5.1.19
  3-phosphoshikimate + phosphoenolpyruvate => 5-O-(1-carboxyvinyl)-3-phosphoshikimate + phosphate [RHEA:21256]
  Location: Cytoplasm
  Evidence for the pathway: by sequence model
Step 7 of 7: Chorismate synthase, gene aroC (SAUSA300_1357), UniProt Q2FGX4, EC 4.2.3.5
  5-O-(1-carboxyvinyl)-3-phosphoshikimate = chorismate + phosphate [RHEA:21020]
  Cofactors: FMNH2
  Evidence for the pathway: by sequence model

Pathway: chorismate biosynthesis (metabolic intermediate biosynthesis) in Staphylococcus aureus (strain USA300).
